A KEGG ortholog group

[Reactions catalysed]
  Propane-1,2-diol <=> Propanal + H2O (R02376)

[Pathways]
  Propanoate metabolism (map00640)
  Metabolic pathways (map01100)

[Functional classification]
  Enzymes > 4. Lyases > 4.2  Carbon-oxygen lyases > 4.2.1  Hydro-lyases > 4.2.1.28  propanediol dehydratase

Name of this ortholog: propanediol dehydratase large subunit
KEGG ortholog K01699
Symbol: pduC
EC: 4.2.1.28

[Cross-references]
  COG: COG4909
  GO: 0050215

[References]
  Bobik TA et al. The propanediol utilization (pdu) operon of Salmonella enterica serovar Typhimurium LT2 includes genes necessary for formation of polyhedral organelles involved in coenzyme B(12)-dependent 1, 2-propanediol degradation. J Bacteriol 181:5967-75 (1999) doi:10.1128/JB.181.19.5967-5975.1999
  Xue J et al. Exogenous or L-rhamnose-derived 1,2-propanediol is metabolized via a pduD-dependent pathway in Listeria innocua. Appl Environ Microbiol 74:7073-9 (2008) doi:10.1128/AEM.01074-08
